manidipine
Homo sapiens, Comparative Toxicogenomics Database, MeSH C054218

Manidipine results in decreased activity of protein:
- AR, ESR1, PPARG (PMID 25257666)
- CYP2C9, CYP2D6 (PMID 10805063)
- CYP2J2 (PMID 30965050)
- KCNH2 (PMID 28551711)

Manidipine results in increased activity of protein:
- NR1H4, VDR (PMID 25257666)

Manidipine results in decreased expression of mRNA:
- CYBA (PMID 15085064)

Manidipine results in increased expression of mRNA:
- HMOX1 (PMID 15085064)

Interactions in context:
- manidipine inhibits the reaction [ABCB1 protein results in increased transport of Digoxin] (PMID 11895100)
- [sodium arsenite co-treated with manidipine] results in decreased expression of CYBA mRNA (PMID 15085064)
- [sodium arsenite co-treated with manidipine] results in decreased expression of CYBA protein (PMID 15085064)
- [sodium arsenite co-treated with manidipine] results in increased expression of HMOX1 mRNA (PMID 15085064)
- [sodium arsenite co-treated with manidipine] results in increased expression of HMOX1 protein (PMID 15085064)
- manidipine inhibits the reaction [Chenodeoxycholic Acid results in increased activity of NR1H4 protein] (PMID 25257666)
- manidipine inhibits the reaction [pregna-4,17-diene-3,16-dione results in decreased activity of NR1H4 protein] (PMID 25257666)

Effects on cell and tissue processes:
- manidipine results in increased positive regulation of cell death, in HEK293 Cells (PMID 25257666)
- manidipine results in decreased regulation of blood pressure, in Cardiovascular System (PMID 15811479, 16021438)
- manidipine results in decreased regulation of organ growth, in Heart Ventricles (PMID 16021438)
